Role of Wnt signaling in osteoblasts
Wnt Pathway in Bone Repair and Regeneration – What Do We Know So Far. Khosrow S. Houschyar, et al. Front Cell Dev Biol. 2018;6:170. PMC6330281, F3

Role of Wnt signaling in osteoblasts. (A) Upon binding to its receptor (Frizzled) and co-receptors (LRP5 and LRP6), Wnt activates their signaling pathway, leading to gene expression (and ultimately protein synthesis and the formation of bone). (B) Wnt antagonists sclerostin and Dkk-1 bind LRP5 and LRP6, preventing their interaction with Frizzled and resulting in inhibition of gene expression. (C) Loss-of-function mutation in a gene that encodes for a Wnt antagonist orpharmacological engagement of the antagonist with an inhibitory molecule such as an antibody can lead to inhibition of Wnt antagonism and promote gene expression.

Candidate Mus musculus genes, from OCR of the figure and alias matching: Dkk1, Lrp6, Lrp5
